iECDH1ME8569_1439: Transport, Outer Membrane
Organism: Escherichia coli DH1
48 reactions and 32 genes.
The model file names no subsystems; reactions are grouped by the subsystem or pathway that their identifiers have in BiGG, VMH, KEGG or MetaCyc, so a group may be only a fragment of its pathway.

- 1,4-alpha-D-glucan [extracellular space] -> 1,4-alpha-D-glucan [periplasm]. 1,4-alpha-D-glucan transport via diffusion (extracellular to periplasm) irreversible (EC 2.4.1.161), encoded by lamB [ECDH1ME8569_3892]. MetaNetX MNXR94694.
- N-Acetylneuraminate [extracellular space] <-> N-Acetylneuraminate [periplasm]. N-acetylneuraminate transport via diffusion (extracellular to periplasm), encoded by nanC [ECDH1ME8569_4170] or ompF [ECDH1ME8569_0880] or ompC [ECDH1ME8569_2151]. Rhea 28994, 28993; MetaNetX MNXR95292.
- Adenosine [extracellular space] <-> Adenosine [periplasm]. Adenosine transport via diffusion (extracellular to periplasm), encoded by tsx [ECDH1ME8569_0396]. MetaNetX MNXR95460.
- Adenosylcobalamin [extracellular space] + H+ [periplasm] -> Adenosylcobalamin [periplasm] + H+ [cytosol]. Adenosylcobalimin transport via ton system (extermal), encoded by btuB [ECDH1ME8569_3834] and (tonB [ECDH1ME8569_1192] and exbD [ECDH1ME8569_2904] and exbB [ECDH1ME8569_2905]). MetaNetX MNXR95472.
- Aerobactin minus Fe3 [periplasm] + H+ [periplasm] -> Aerobactin minus Fe3 [extracellular space] + H+ [cytosol]. Aerobactin secretion (to extracellular), no gene assigned. MetaNetX MNXR95929.
- Aerobactin [extracellular space] + H+ [periplasm] -> Aerobactin [periplasm] + H+ [cytosol]. Aerobactin transport via ton system (extracellular), no gene assigned. MetaNetX MNXR95930.
- Cobinamide [extracellular space] + H+ [periplasm] -> Cobinamide [periplasm] + H+ [cytosol]. Cobinamide transport via ton system (extermal), encoded by btuB [ECDH1ME8569_3834] and (tonB [ECDH1ME8569_1192] and exbD [ECDH1ME8569_2904] and exbB [ECDH1ME8569_2905]). MetaNetX MNXR96468.
- Cob(I)alamin [extracellular space] + H+ [periplasm] -> Cob(I)alamin [periplasm] + H+ [cytosol]. Cob(1)alamin transport via ton system (extermal), encoded by btuB [ECDH1ME8569_3834] and (tonB [ECDH1ME8569_1192] and exbD [ECDH1ME8569_2904] and exbB [ECDH1ME8569_2905]). MetaNetX MNXR96472.
- Coprogen [extracellular space] + H+ [periplasm] -> Coprogen [periplasm] + H+ [cytosol]. Coprogen transport via ton system (extracellular), encoded by fhuE [ECDH1ME8569_1037] and (tonB [ECDH1ME8569_1192] and exbD [ECDH1ME8569_2904] and exbB [ECDH1ME8569_2905]). MetaNetX MNXR96875.
- Chloramphenicol [periplasm] + H+ [periplasm] -> Chloramphenicol [extracellular space] + H+ [cytosol]. Chloramphenicol transport via TolC system, encoded by acrA [ECDH1ME8569_0447] and acrD [ECDH1ME8569_2395] and tolC [ECDH1ME8569_2931]. MetaNetX MNXR96809.
- Cu+ [cytosol] + H+ [extracellular space] -> Cu+ [extracellular space] + H+ [cytosol]. Copper transport out via proton antiport, encoded by cusC [ECDH1ME8569_0540] and cusF [ECDH1ME8569_0541] and cusB [ECDH1ME8569_0542] and cusA [ECDH1ME8569_0543]. MetaNetX MNXR96953.
- Deoxycytidine [extracellular space] <-> Deoxycytidine [periplasm]. Deoxycytidine transport via diffusion (extracellular to periplasm), encoded by tsx [ECDH1ME8569_0396]. MetaNetX MNXR97208.
- Dodecanoate (n-C12:0) [extracellular space] -> Dodecanoate (n-C12:0) [periplasm]. Fatty acid (dodecanoate) transport via facilitated irreversible diffusion (extracellular to periplasm), encoded by fadL [ECDH1ME8569_2282]. MetaNetX MNXR97211.
- Deoxyadenosine [extracellular space] <-> Deoxyadenosine [periplasm]. Deoxyadenosine transport via diffusion (extracellular to periplasm), encoded by tsx [ECDH1ME8569_0396]. MetaNetX MNXR97081.
- Deoxyuridine [extracellular space] <-> Deoxyuridine [periplasm]. Deoxyuridine transport via diffusion (extracellular to periplasm), encoded by tsx [ECDH1ME8569_0396]. MetaNetX MNXR97819.
- Doxorubicin [periplasm] + H+ [periplasm] -> Doxorubicin [extracellular space] + H+ [cytosol]. Doxorubicin transport via TolC system, encoded by acrA [ECDH1ME8569_0447] and acrD [ECDH1ME8569_2395] and tolC [ECDH1ME8569_2931]. MetaNetX MNXR97761.
- Fe-enterobactin [extracellular space] + H+ [periplasm] -> Fe-enterobactin [periplasm] + H+ [cytosol]. Fe-enterobactin transport via ton system (extracellular), encoded by fepA [ECDH1ME8569_0553] and (tonB [ECDH1ME8569_1192] and exbD [ECDH1ME8569_2904] and exbB [ECDH1ME8569_2905]). MetaNetX MNXR99549.
- Generic ferrioxamine-Fe-III [extracellular space] + H+ [periplasm] -> Generic ferrioxamine-Fe-III [periplasm] + H+ [cytosol]. Ferroxamine transport via ton system (extracellular), encoded by fhuA [ECDH1ME8569_0144] and (tonB [ECDH1ME8569_1192] and exbD [ECDH1ME8569_2904] and exbB [ECDH1ME8569_2905]). MetaNetX MNXR143102.
- Fusidic acid [periplasm] + H+ [periplasm] -> Fusidic acid [extracellular space] + H+ [cytosol]. Fusidic acid transport via TolC system, encoded by acrA [ECDH1ME8569_0447] and acrD [ECDH1ME8569_2395] and tolC [ECDH1ME8569_2931]. MetaNetX MNXR99718.
- D-Glucose [extracellular space] -> D-Glucose [periplasm]. Glucose transport via diffusion (extracellular to periplasm), encoded by lamB [ECDH1ME8569_3892]. MetaNetX MNXR100188.
- Fe(III)dicitrate [extracellular space] + H+ [periplasm] -> Fe(III)dicitrate [periplasm] + H+ [cytosol]. Ferric-dicitrate transport via ton system (extracellular), encoded by fecA [ECDH1ME8569_4146] and (tonB [ECDH1ME8569_1192] and exbD [ECDH1ME8569_2904] and exbB [ECDH1ME8569_2905]). MetaNetX MNXR99509.
- Ferric 2,3-dihydroxybenzoylserine [extracellular space] + H+ [periplasm] -> Ferric 2,3-dihydroxybenzoylserine [periplasm] + H+ [cytosol]. Ferric 2,3-dihydroxybenzoylserine transport via ton system (extracellular), encoded by (fiu [ECDH1ME8569_0758] and (tonB [ECDH1ME8569_1192] and exbD [ECDH1ME8569_2904] and exbB [ECDH1ME8569_2905])) or (cirA [ECDH1ME8569_2091] and (tonB [ECDH1ME8569_1192] and exbD [ECDH1ME8569_2904] and exbB [ECDH1ME8569_2905])). MetaNetX MNXR99512.
- Hexadecanoate (n-C16:0) [extracellular space] -> Hexadecanoate (n-C16:0) [periplasm]. Hexadecanoate transport via facilitated irreversible diffusion (extracellular to periplasm), encoded by fadL [ECDH1ME8569_2282]. Rhea 45257, 45256; MetaNetX MNXR99101.
- Hexadecenoate (n-C16:1) [extracellular space] -> Hexadecenoate (n-C16:1) [periplasm]. Hexadecenoate transport via facilitated irreversible diffusion (extracellular to periplasm), encoded by fadL [ECDH1ME8569_2282]. MetaNetX MNXR99102.
- Guanine [extracellular space] <-> Guanine [periplasm]. Guanine transport via diffusion (extracellular to periplasm), encoded by tsx [ECDH1ME8569_0396]. MetaNetX MNXR100465.
- Fe(III)hydroxamate [extracellular space] + H+ [periplasm] -> Fe(III)hydroxamate [periplasm] + H+ [cytosol]. Fe(III)hydroxamine transport via ton system (extracellular), encoded by fhuA [ECDH1ME8569_0144] and (tonB [ECDH1ME8569_1192] and exbD [ECDH1ME8569_2904] and exbB [ECDH1ME8569_2905]). MetaNetX MNXR99521.
- Inosine [extracellular space] <-> Inosine [periplasm]. Inosine transport via diffusion (extracellular to periplasm), encoded by tsx [ECDH1ME8569_0396]. MetaNetX MNXR100849.
- Ferrichrome [extracellular space] + H+ [periplasm] -> Ferrichrome [periplasm] + H+ [cytosol]. Ferrichrome transport via ton system (extracellular), encoded by fhuA [ECDH1ME8569_0144] and (tonB [ECDH1ME8569_1192] and exbD [ECDH1ME8569_2904] and exbB [ECDH1ME8569_2905]). MetaNetX MNXR99537.
- Maltohexaose [extracellular space] -> Maltohexaose [periplasm]. Maltohexaose transport via diffusion (extracellular to periplasm) irreversible, encoded by lamB [ECDH1ME8569_3892]. MetaNetX MNXR101354.
- Maltopentaose [extracellular space] -> Maltopentaose [periplasm]. MaltopentaoseMaltotriose transport via diffusion (extracellular to periplasm) irreversible, encoded by lamB [ECDH1ME8569_3892]. MetaNetX MNXR101356.
- Maltotriose [extracellular space] -> Maltotriose [periplasm]. Maltotriose transport via diffusion (extracellular to periplasm) irreversible, encoded by lamB [ECDH1ME8569_3892]. MetaNetX MNXR101359.
- Maltotetraose [extracellular space] -> Maltotetraose [periplasm]. MaltotetraoseMaltotriose transport via diffusion (extracellular to periplasm) irreversible, encoded by lamB [ECDH1ME8569_3892]. MetaNetX MNXR101361.
- Maltose [extracellular space] -> Maltose [periplasm]. MaltoseMaltotriose transport via diffusion (extracellular to periplasm) irreversible, encoded by lamB [ECDH1ME8569_3892]. Rhea 33173, 33172; MetaNetX MNXR101364.
- H+ [periplasm] + Minocycline [periplasm] -> H+ [cytosol] + Minocycline [extracellular space]. Minocycline transport via TolC system, encoded by acrA [ECDH1ME8569_0447] and acrD [ECDH1ME8569_2395] and tolC [ECDH1ME8569_2931]. MetaNetX MNXR101583.
- Myo-Inositol hexakisphosphate [extracellular space] -> Myo-Inositol hexakisphosphate [periplasm]. Myo-inositol phosphate transport via diffusion (extracellular to periplasm), no gene assigned. MetaNetX MNXR101585.
- Octadecanoate (n-C18:0) [extracellular space] -> Octadecanoate (n-C18:0) [periplasm]. Octadecanoate transport via facilitated irreversible diffusion (extracellular to periplasm), encoded by fadL [ECDH1ME8569_2282]. Rhea 39807, 39808; MetaNetX MNXR99109.
- Octadecenoate (n-C18:1) [extracellular space] -> Octadecenoate (n-C18:1) [periplasm]. Octadecenoate (n-C18:1) transport via facilitated irreversible diffusion (extracellular to periplasm), encoded by fadL [ECDH1ME8569_2282]. Rhea 33658, 33655; MetaNetX MNXR99110.
- Protoheme [periplasm] -> Protoheme [extracellular space]. Protoheme transport irreversible out via diffusion (periplasm to extracellular), no gene assigned. MetaNetX MNXR102625.
- Tetradecanoate (n-C14:0) [extracellular space] -> Tetradecanoate (n-C14:0) [periplasm]. Tetradecanoate transport via facilitated irreversible diffusion (extracellular to periplasm), encoded by fadL [ECDH1ME8569_2282]. MetaNetX MNXR99092.
- Tetradecenoate (n-C14:1) [extracellular space] -> Tetradecenoate (n-C14:1) [periplasm]. Tetradecenoate transport via facilitated irreversible diffusion (extracellular to periplasm), encoded by fadL [ECDH1ME8569_2282]. MetaNetX MNXR99096.
- H+ [periplasm] + Tetracycline [periplasm] -> H+ [cytosol] + Tetracycline [extracellular space]. Tetracycline transport via TolC system, encoded by acrA [ECDH1ME8569_0447] and acrD [ECDH1ME8569_2395] and tolC [ECDH1ME8569_2931]. MetaNetX MNXR104977.
- Uridine [extracellular space] <-> Uridine [periplasm]. Uridine transport via diffusion (extracellular to periplasm), encoded by tsx [ECDH1ME8569_0396]. MetaNetX MNXR105165.
- H+ [periplasm] + Salmochelin-S4-Fe-III [extracellular space] -> H+ [cytosol] + Salmochelin-S4-Fe-III [periplasm]. Salmochelin S4 Fe III transport via ton system extracellular, encoded by (EcDH1_3043 or EcDH1_1503) and (EcDH1_2396 and EcDH1_0693 and EcDH1_0692). MetaNetX MNXR104258.
- 4-Hydroxyphenylacetate [extracellular space] <-> 4-Hydroxyphenylacetate [periplasm]. 4-hydroxyphenylacetate transport via diffusion (extracellular to periplasm), encoded by EcDH1_3366 or EcDH1_2714 or EcDH1_2269 or EcDH1_1443. MetaNetX MNXR95054.
- Novobiocin [extracellular space] <-> Novobiocin [periplasm]. Novobiocin transport via diffusion (extracellular to periplasm), spontaneous (no gene). Rhea 35178, 35176; MetaNetX MNXR102008.
- H+ [periplasm] + Novobiocin [periplasm] -> H+ [cytosol] + Novobiocin [extracellular space]. Novobiocin transport via TolC system, encoded by acrA [ECDH1ME8569_0447] and acrD [ECDH1ME8569_2395] and tolC [ECDH1ME8569_2931]. MetaNetX MNXR102009.
- Rifampin [extracellular space] <-> Rifampin [periplasm]. Rifampin transport via diffusion (extracellular to periplasm), spontaneous (no gene). Rhea 35234, 35231; MetaNetX MNXR104014.
- H+ [periplasm] + Rifampin [periplasm] -> H+ [cytosol] + Rifampin [extracellular space]. Rifampin transport via TolC system, encoded by acrA [ECDH1ME8569_0447] and acrD [ECDH1ME8569_2395] and tolC [ECDH1ME8569_2931]. MetaNetX MNXR104015.